2-oxosuberate biosynthesis: steps and enzymes across species

Class: Organic acid metabolism. Curated in 5 organisms.

Members:
- Homocitrate synthase AksA (EC 2.3.3.14, 2.3.3.-), 5 proteins: acetyl-CoA + 2-oxoglutarate + H2O = (2R)-homocitrate + CoA + H(+); 2-oxoadipate + acetyl-CoA + H2O = (R)-dihomocitrate + CoA + H(+); 2-oxoheptanedioate + acetyl-CoA + H2O = (R)-trihomocitrate + CoA + H(+)
- Probable methanogen homoaconitase large subunit (EC 4.2.1.114), 3 proteins: (2R)-homocitrate = (2R,3S)-homoisocitrate; (2R)-homocitrate = cis-homoaconitate + H2O; (2R,3S)-homoisocitrate = cis-homoaconitate + H2O; cis-(homo)2aconitate + H2O = (2R,3S)-iso(homo)2citrate; cis-(homo)3aconitate + H2O = (2R,3S)-iso(homo)3citrate
- Methanogen homoaconitase small subunit (EC 4.2.1.114), 3 proteins: (2R)-homocitrate = (2R,3S)-homoisocitrate; (2R)-homocitrate = cis-homoaconitate + H2O; (2R,3S)-homoisocitrate = cis-homoaconitate + H2O; cis-(homo)2aconitate + H2O = (2R,3S)-iso(homo)2citrate; cis-(homo)3aconitate + H2O = (2R,3S)-iso(homo)3citrate
- Methanogen homoaconitase small subunit 1 (EC 4.2.1.114), 1 protein: (2R)-homocitrate = (2R,3S)-homoisocitrate; (2R)-homocitrate = cis-homoaconitate + H2O; (2R,3S)-homoisocitrate = cis-homoaconitate + H2O; cis-(homo)2aconitate + H2O = (2R,3S)-iso(homo)2citrate; cis-(homo)3aconitate + H2O = (2R,3S)-iso(homo)3citrate
- Methanogen homoaconitase small subunit 2 (EC 4.2.1.114), 1 protein: (2R)-homocitrate = (2R,3S)-homoisocitrate; (2R)-homocitrate = cis-homoaconitate + H2O; (2R,3S)-homoisocitrate = cis-homoaconitate + H2O; cis-(homo)2aconitate + H2O = (2R,3S)-iso(homo)2citrate; cis-(homo)3aconitate + H2O = (2R,3S)-iso(homo)3citrate
- Homoisocitrate dehydrogenase (EC 1.1.1.87, 1.1.1.-), 1 protein: (2R,3S)-homoisocitrate + NAD(+) = 2-oxoadipate + CO2 + NADH; (2R,3S)-iso(homo)2citrate + NAD(+) = 2-oxoheptanedioate + CO2 + NADH; (2R,3S)-iso(homo)3citrate + NAD(+) = 2-oxosuberate + CO2 + NADH
- Methanogen homoaconitase large subunit (EC 4.2.1.114), 1 protein: (2R)-homocitrate = (2R,3S)-homoisocitrate; (2R)-homocitrate = cis-homoaconitate + H2O; (2R,3S)-homoisocitrate = cis-homoaconitate + H2O; cis-(homo)2aconitate + H2O = (2R,3S)-iso(homo)2citrate; cis-(homo)3aconitate + H2O = (2R,3S)-iso(homo)3citrate; (R)-malate = maleate + H2O; cis-aconitate + H2O = D-threo-isocitrate
